9alpha-copalyl diphosphate + H2O = (13S)-vitexifolin A + diphosphate
Rhea reaction RHEA:40027

Left side:
- 9alpha-copalyl diphosphate [5α,9β,10α-labda-8(20),13-dien-15-yl diphosphate(3−)]: CHEBI:58622; formula C20H33O7P2, charge -3; SMILES C=C1CC[C@H]2C(C)(C)CCC[C@]2(C)[C@@H]1CC/C(C)=C/COP(=O)([O-])OP(=O)([O-])[O-]
- H2O [water]: CHEBI:15377; formula H2O, charge 0; SMILES O
Right side:
- (13S)-vitexifolin A: CHEBI:76954; formula C20H34O, charge 0; SMILES C=C[C@@](C)(O)CC[C@@H]1C(=C)CC[C@H]2C(C)(C)CCC[C@]12C
- diphosphate [diphosphate(3−)]: CHEBI:33019; formula HO7P2, charge -3; SMILES O=P([O-])([O-])OP(=O)([O-])O
Reaction SMILES (left to right): [H][C@@]12CCC(=C)[C@@H](CC/C(C)=C/COP(=O)([O-])OP(=O)([O-])[O-])[C@@]1(C)CCCC2(C)C.[H]O[H]>>[H][C@@]12CCC(=C)[C@@]([H])(CC[C@](C)(O)C=C)[C@@]1(C)CCCC2(C)C.O=P([O-])([O-])OP(=O)([O-])O
Status: approved, chemically balanced.
Gene Ontology function: GO:0062204 (13S)-vitexifolin A synthase activity
Cross-references: MetaCyc RXN-13000

Enzymes curated in Swiss-Prot (2 proteins, 2 organisms):
- Mycobacterium tuberculosis (strain ATCC 25618 / H37Rv): Rv3378c, Tuberculosinyl adenosine transferase (P9WJ61; experimental; PMID:21290071)
- Vitex agnus-castus (Chaste tree): TPS2, Class I diterpene synthase 2, chloroplastic (A0A2K9RFZ2; physiological direction left-to-right; experimental; PMID:29315936)

Literature: PMID:21290071, PMID:29315936
